The TMEM60/185A/203 or PF14967 (TMEM60/185A/203) Family (TC 8.A.76)

Transporter Classification Database family. Class 8: Accessory Factors Involved in Transport; subclass 8.A: Auxiliary transport proteins.

Members of the TMEM60/185A/203 Family can be of about 130 - 140 aas in length and possess 4 TMSs in a possible 2 + 2 arrangement, or they can be of about twice this size (290 - 460 aas) with 7 or 8 TMSs. These homologs have been designated TMEM203 (TC# 8.A.76.1.1), TMEM60 (TC# 8.A.76.1.2) and TMEM185A (TC# 8.A.76.1.3), A paper by Wu et al. 2022 has been retracted. Intracellular calcium signaling is critical for initiating and sustaining diverse cellular functions including transcription, synaptic signaling, muscle contraction, apoptosis and fertilization. Trans-membrane protein 203 (TMEM203) was identified in cDNA overexpression screens for proteins capable of modulating intracellular calcium levels using activation of a calcium/calcineurin regulated transcription factor as an indicator (Shambharkar et al. 2015). Overexpression of TMEM203 resulted in a reduction of Endoplasmic Reticulum (ER) calcium stores and elevation in basal cytoplasmic calcium levels. The TMEM203 protein was localized to the ER and found associated with a number of ER proteins which regulate ER calcium entry and efflux. Mouse embryonic fibroblasts derived from Tmem203 deficient mice had reduced ER calcium stores and altered calcium homeostasis. Tmem203 deficient mice were viable though male knockout mice were infertile and exhibited a severe block in spermiogenesis and spermiation. Expression profiling studies showed significant alternations in expression of calcium channels and pumps in testes, and Tmem203 deficient spermatocytes exhibited significantly altered calcium handling. Thus, Tmem203 is an evolutionarily conserved regulator of cellular calcium homeostasis, is required for spermatogenesis, and provides a causal link between intracellular calcium regulation and spermiogenesis (Shambharkar et al. 2015).